Organism: Pseudomonas aeruginosa PAO1
Location: Periplasmic
General function: transport
Specific function: transporter activity

Protein: probable amino acid-binding protein (PA3858); also called aapJ